gcvT-gcvPA-gcvPB
Bacillus subtilis 168, DBTBS 4.1

Genes
Genes Synonyms Direction Genome position Function COG ID
gcvT yqhI - 2548245..2549333 COG0404E
gcvPA gcvP - 2546869..2548215 COG0403E
gcvPB gcvP - 2545410..2546876 COG1003E

Operon evidence: Northern blotting (4.2 kb transcript)
Reference: Yoshida K, et al. (2003)
Comments: A potential readthrough terminator was found downstream of gcvPA (2.5 kb transcript). An internal promoter may exist upstream of gcvPA (2.8 kb transcript).

Promoters

No Data

Terminator

Terminator sequence Absolute position Position from stop codon Free energy [kcal/mol] Downstream of
AAAAACAGCTGTCTACCAGACAGCTGTTTGCTTTATTTCTT
     >>>>>>>>>   <<<<<<<<<
2545382..2545402
8..28
-15.7
gcvPB
